Type: peptide

Targets:
1. B1 receptor [BDKRB1] (antagonist; pKi 10.2; human; PMID 8995263)
2. B2 receptor [BDKRB2] (antagonist; pKi 6.6; human; PMID 8995263)

Ligand: NPC 18565